NADH dehydrogenase (Ubiquinone) 1 beta subcomplex, 2, 8kDa (gene NDUFB2, UniProt A4D1T5, HMDBP09543, locus 7q34); also called SubName: NADH dehydrogenase (Ubiquinone) 1 beta subcomplex, 2, 8kDa, isoform CRA_a

Organism: Homo sapiens
Type: enzyme

Associated metabolites
Sulfide; Fe2+; NAD; FAD; QH2; NADH; Ubiquinone-1; Ubiquinone-2

References
PMID 12690205, PMID 11181995